One subsystem of Islam2010_Dehalococcoides_Metabolism (BioModels MODEL1011080003), a genome-scale metabolic model of Dehalococcoides: 14 reactions and 14 genes.

reaction | equation | compartment | EC | gene rule | PMID
fructose bisphosphate aldolase | D Fructose 1 6 bisphosphate <=> Dihydroxyacetone phosphate + Glyceraldehyde 3 phosphate | cytosol | 4.1.2.13 | 354 | -
triose phosphate isomerase | Dihydroxyacetone phosphate <=> Glyceraldehyde 3 phosphate | cytosol | 5.3.1.1 | 192 | -
glyceraldehyde 3 phosphate dehydrogenase NAD | Glyceraldehyde 3 phosphate + Nicotinamide adenine dinucleotide + Phosphate <=> 3 Phospho D glyceroyl phosphate + H + Nicotinamide adenine dinucleotide reduced | cytosol | 1.2.1.12 | 143 | -
phosphoglycerate kinase | 3 Phospho D glyceroyl phosphate + ADP <=> 3 Phospho D glycerate + ATP | cytosol | 2.7.2.3 | 194 | -
phosphoglycerate mutase | 3 Phospho D glycerate <=> D Glycerate 2 phosphate | cytosol | 5.4.2.1 | 372 or (408 or 193) | -
enolase | D Glycerate 2 phosphate <=> H2O + Phosphoenolpyruvate | cytosol | 4.2.1.11 | 144 | -
pyruvate kinase | ADP + H + Phosphoenolpyruvate => ATP + Pyruvate | cytosol | 2.7.1.40 | 129 | -
L lactate dehydrogenase | L Lactate + Nicotinamide adenine dinucleotide <=> H + Nicotinamide adenine dinucleotide reduced + Pyruvate | cytosol | 1.1.1.27 | 96 | -
pyruvate dehydrogenase | Coenzyme A + Nicotinamide adenine dinucleotide + Pyruvate => Acetyl CoA + CO2 + Nicotinamide adenine dinucleotide reduced | cytosol | 1.2.1.51 | 183 | -
pyruvate phosphate dikinase | ATP + Phosphate + Pyruvate => AMP + H + Phosphoenolpyruvate + Diphosphate | cytosol | 2.7.9.1 | 129 | -
phosphoenolpyruvate synthase | ATP + H2O + Pyruvate => AMP + 2 H + Phosphoenolpyruvate + Phosphate | cytosol | 2.7.9.2 | 129 | -
fructose bisphosphatase | D Fructose 1 6 bisphosphate + H2O => D Fructose 6 phosphate + Phosphate | cytosol | 3.1.3.11 | 327 | -
glucose 6 phosphate isomerase | D Glucose 6 phosphate <=> D Fructose 6 phosphate | cytosol | 5.3.1.9 | 113 | -
hexokinase D glucoseATP | ATP + D Glucose => ADP + D Glucose 6 phosphate + H | cytosol | 2.7.1.2 | 13 | -

Genes: 144, 354, 327, 143, 13, 96, 183, 113, 194, 372, 408, 193, 129, 192

Subsystem: GlycolysisGluconeogenesis